Proximal tubule bicarbonate reclamation
KEGG reference pathway map04964
Class: Organismal Systems > Excretory system

One of the major tasks of the renal proximal tubule (PT) is to secrete acid into the tubule lumen, thereby reabsorbing approximately 80% of the filtered bicarbonate (HCO3(-)), as well as generating "new HCO3(-)" for regulating blood pH. In the tubular lumen, filtered HCO3(-) combines with H(+) in a reaction catalyzed by CA IV. The CO2 thus produced rapidly diffuses into the tubular cells and is combined with water to produce intracellular H(+) and HCO3(-), catalyzed by soluble cytoplasmic CA II. HCO3(-) is then cotransported with Na(+) into blood via the NBC-1. The intracellular H(+) produced by CA II is secreted into the tubular lumen predominantly via the NHE-3. The PT creates the "new HCO3(-)" by taking glutamine and metabolizing it to two molecules each of NH4(+) and HCO3(-). The NH4(+) is excreted into the tubular lumen, and the HCO3(-) , which is "new HCO3(-) ," is returned to the blood, where it replaces the HCO3(-) lost earlier in the titration of nonvolatile acids.

Orthologs on the map
malate dehydrogenase (MDH1, K00025) [EC 1.1.1.37]: human MDH1
glutamate dehydrogenase (NAD(P)+) (GLUD1_2, gdhA, K00261) [EC 1.4.1.3]: human GLUD1, GLUD2
glutaminase (glsA, GLS, K01425) [EC 3.5.1.2]: human GLS2, GLS; E. coli glsA, glsB
sodium/potassium-transporting ATPase subunit gamma (FXYD domain-containing ion transport regulator 2) (FXYD2, ATP1G1, K01538): human FXYD2
sodium/potassium-transporting ATPase subunit alpha (ATP1A, K01539) [EC 7.2.2.13]: human ATP1A1, ATP1A2, ATP1A3, ATP1A4
sodium/potassium-transporting ATPase subunit beta (ATP1B, CD298, K01540): human ATP1B4, ATP1B1, ATP1B2, ATP1B3
phosphoenolpyruvate carboxykinase (GTP) (pckA, PCK, K01596) [EC 4.1.1.32]: human PCK1, PCK2
aquaporin-1 (AQP1, K09864): human AQP1
solute carrier family 9 (sodium/hydrogen exchanger), member 3 (SLC9A3, NHE3, K12040): human SLC9A3
solute carrier family 4 (sodium bicarbonate cotransporter), member 4 (SLC4A4, NBC1, K13575): human SLC4A4
solute carrier family 38 (sodium-coupled neutral amino acid transporter), member 3 (SLC38A3, SNAT3, K13576): human SLC38A3
solute carrier family 25 (mitochondrial dicarboxylate transporter), member 10 (SLC25A10, DIC, K13577): human SLC25A10; budding yeast DIC1
carbonic anhydrase 2 (CA2, K18245) [EC 4.2.1.1]: human CA2
carbonic anhydrase 4 (CA4, K18246) [EC 4.2.1.1]: human CA4

Compounds
H2O (C00001)
CO2 (C00011)
Ammonia (C00014)
L-Glutamate (C00025)
2-Oxoglutarate (C00026)
Oxaloacetate (C00036)
L-Glutamine (C00064)
Phosphoenolpyruvate (C00074)
H+ (C00080)
(S)-Malate (C00149)
Potassium cation (C00238)
alpha-D-Glucose (C00267)
HCO3- (C00288)
Cl- (C00698)
Sodium cation (C01330)
Carbonic acid (C01353)
NH4OH (C01358)

Related pathways
Glycolysis / Gluconeogenesis (map00010)
Citrate cycle (TCA cycle) (map00020)
Tight junction (map04530)

References
Koeppen BM. The kidney and acid-base regulation. Adv Physiol Educ 33:275-81 (2009) doi:10.1152/advan.00054.2009
Boron WF. Acid-base transport by the renal proximal tubule. J Am Soc Nephrol 17:2368-82 (2006) doi:10.1681/ASN.2006060620
Hayashi M. Physiology and pathophysiology of acid-base homeostasis in the kidney. Intern Med 37:221-5 (1998) PMID:9550618
Wagner CA et al. Renal acid-base transport: old and new players. Nephron Physiol 103:p1-6 (2006) doi:10.1159/000090217
Fry AC and Karet FE. Inherited renal acidoses. Physiology (Bethesda) 22:202-11 (2007) doi:10.1152/physiol.00044.2006
Pereira PC et al. Molecular pathophysiology of renal tubular acidosis. Curr Genomics 10:51-9 (2009) doi:10.2174/138920209787581262
Igarashi T et al. Unraveling the molecular pathogenesis of isolated proximal renal tubular acidosis. J Am Soc Nephrol 13:2171-7 (2002) doi:10.1097/01.ASN.0000025281.70901.30
Alper SL. Genetic diseases of acid-base transporters. Annu Rev Physiol 64:899-923 (2002) doi:10.1146/annurev.physiol.64.092801.141759
Unwin RJ and Capasso G. The renal tubular acidoses. J R Soc Med 94:221-5 (2001) doi:10.1177/014107680109400506
Rodriguez-Soriano J. New insights into the pathogenesis of renal tubular acidosis--from functional to molecular studies. Pediatr Nephrol 14:1121-36 (2000) doi:10.1007/s004670000407
Nowik M et al. Genome-wide gene expression profiling reveals renal genes regulated during metabolic acidosis. Physiol Genomics 32:322-34 (2008) doi:10.1152/physiolgenomics.00160.2007
Curthoys NP. Role of mitochondrial glutaminase in rat renal glutamine metabolism. J Nutr 131:2491S-5S; discussion 2496S-7S (2001) doi:10.1093/jn/131.9.2491S
PubMed ids linked to this entry: 11045400, 11385088, 11533299, 11826292, 12138151, 16352913, 16914536, 17557941, 18056784, 19721811, 19948674, 9550618
